MNXR199956: reaction in the MetaNetX namespace

Reaction: NADH (MNXM10) + 3-hydroxyanthranilate (MNXM1108156) + 2 H(+) (MNXM1) = (5S,6S)-6-amino-5-hydroxycyclohexa-1,3-diene-1-carboxyate (MNXM3745) + NAD(+) (MNXM8)
Mass and charge balanced.
Compounds:
- NADH (MNXM10; chebi:57945), C21H27N7O14P2, charge -2, SMILES NC(=O)C1=CN([C@@H]2O[C@H](COP(=O)([O-])OP(=O)([O-])OC[C@H]3O[C@@H](N4C=NC5=C4N=CN=C5N)[C@H](O)[C@@H]3O)[C@@H](O)[C@H]2O)C=CC1
- 3-hydroxyanthranilate (MNXM1108156; chebi:36559), C7H6NO3, charge -1, SMILES NC1=C(C(=O)[O-])C=CC=C1O
- H(+) (MNXM1; mnx:PROTON), H, charge 1, SMILES [H+]
- (5S,6S)-6-amino-5-hydroxycyclohexa-1,3-diene-1-carboxyate (MNXM3745; chebi:60849), C7H9NO3, charge 0, SMILES [NH3+][C@H]1C(C(=O)[O-])=CC=C[C@@H]1O
- NAD(+) (MNXM8; chebi:57540), C21H26N7O14P2, charge -1, SMILES NC(=O)C1=CC=C[N+]([C@@H]2O[C@H](COP(=O)([O-])OP(=O)([O-])OC[C@H]3O[C@@H](N4C=NC5=C4N=CN=C5N)[C@H](O)[C@@H]3O)[C@@H](O)[C@H]2O)=C1
EC numbers: 1.3.1

The same reaction in each source database:
- MetaCyc RXN-23299: (5S,6S)-6-amino-5-hydroxycyclohexa-1,3-diene-1-carboxylate + NAD+ => 3-hydroxyanthranilate + NADH + 2 H+
